resveratrol biosynthesis

Organisms with evidence: Vitis vinifera, Arachis hypogaea, Equisetum arvense, Hydrangea macrophylla, Rheum tataricum
Source: PlantCyc 17.0

Identifier: PWY-84
Pathway class: Stilbene Phytoalexin Biosynthesis; Stilbene Biosynthesis
Linked pathways: (E)-4-coumaroyl-CoA -> monolignol biosynthesis
Expected taxonomic range: Spermatophyta
References: PMID 16665105, 2200709, 8421520, 9127691, 12697026, 10552833, 2033084, 8083886, 11432743, 2450022, 16160820, 11432907, 15517885, 12620343, 1155951, 10469148, 2103451, 1400374

Summary:
General background: Resveratrol (3,5,4'-trihydroxystilbene) is the major polyphenol produced in a restricted number of plant genera with Vitis, Arachis and Pinus as the prime representatives where it is formed as a general response to biotic and abiotic stress. Resveratrol has been recognized as a stilbene-type phytoalexin [PMID 8421520] [PMID 9127691] and represents a parent compound of a family of molecules such as glucosides (e.g. piceid) [PMID 12697026], methylated derivatives (e.g. pterostilbene) and oligomers (α-viniferin, ε-viniferin) [PMID 10552833] with some of them expressing a higher fungicide toxicity than resveratrol itself. The enzyme, stilbene synthase (STS), catalyzing the formation of either resveratrol from p-coumaryl-CoA and/or pinosylvin (pinosylvin metabolism) from cinnamoyl-CoA belongs to the plant specific polyketide synthases and is closely related to the chalcone synthase(s) (CHS) [PMID 2033084] [PMID 8083886]. However, and although both enzymes use the same condensation mechanism up to the tetraketide intermediate the ring closure is different leading to resveratrol via a aldol-type cyclization and decarboxylation (STS) and to naringenin chalcone by means of a Claisen-type cyclization (CHS) [PMID 11432743]. While chalcone synthase is present in most higher plants stilbene synthase has a much more resticted distribution in the plant kingdom. It has been demonstrated that CHS and STS share a high similarity on the DNA and protein level [PMID 2450022] and that the enzyme(s) activity and specificity can be altered by just a few changes on the nucleotide level [PMID 2200709] [PMID 2033084] [PMID 1400374] [PMID 8083886]. Stilbenes have been shown to possess a number of attributes that makes them a desirable compound class for genetic engineering. The introduction of stilbene synthase to plant species devoid of this enzymes leads to the formation of resveratrol [PMID 2103451] and its 3-O-glucosid (piceid) [PMID 8421520], at the same time diminishing the content of the antinutritive sinapate esters in Brassica napus [PMID 16160820] (sinapate ester biosynthesis) or enhancing the tolerance against the grapevine mold Botrytis cinera [PMID 11432907]. The often observed glucosylation of resveratrol has been discussed as protective measure to prevent molecules from enzymic oxidation and therefore extending the half-life of these compounds in the cell [PMID 12697026]. The increase or introduction of resveratrol and its derivatives in plants is highly beneficial for the human diet since stilbenes have been demonstrated to have cardioprotective effects and anticancer properties [PMID 15517885] [PMID 9127691]. About the pathway: Resveratrol is synthesized from p-coumaroyl-CoA and 3 molecules of malonyl-CoA. The enzyme stilbene (or resveratrol) synthase is not very specific and can also accept other CoA esters, aliphatic as well as aromatic ones as primers for poylyketide synthesis including substrates not being present in plants [PMID 12620343] [PMID 11432743]. It is therefore considered as one of the major generators of carbon skeleton diversity in natural products. A common observation for this type of reactions is the occurrence of derailment products such as bis-noryangonin and p-coumaroyltriacetic acid lactone. The formation of bis-noryangonin has been detected in most stilbene synthase catalyzed reactions [PMID 12620343] [PMID 11432743] and has been described as an artificial bye-product of the chalcone/stilbene synthase reaction after the addition of 2 malonyl-CoA [PMID 1155951]. However, the enzyme responsible for the catalysis of bisnoryangonin, i.e. styrylpyrone synthase has been partially purified from Equisetum arvense and demonstrated to be different from chalcone oder stilbene synthase. The enzyme also accepts with lower efficiency caffeoyl-CoA which leads to the formation of hispidin (hispidin) representing another styrylpyrone detected in this more primitive gametophyte. The formation of p-coumaroyltriacetic acid lactone is catalyzed by a novel enzyme distinct from stilbene synthase [PMID 10469148]. The enzyme converts p-coumaryl-CoA and 3 molecules of malonyl-CoA to a novel pyrone, a linear tetraketide which has been elongated but not cyclized, i.e. p-coumaroyltriacetate. The final cyclization to p-coumaryltriacetic acid lactone occurs spontaneously.

Reaction steps:
1. 2 H+ + (E)-4-coumaroyl-CoA + H2O + 3 malonyl-CoA => 4 coenzyme A + 3 CO2 + 4-coumaroyltriacetate (EC 2.3.1; RXN-7577)
   enzyme: p-coumaroyltriacetic acid synthase [Hydrangea macrophylla], encoded by CTAS
2. H+ + (E)-4-coumaroyl-CoA + 2 malonyl-CoA => bis-noryangonin + 3 coenzyme A + 2 CO2 (EC 2.3.1; RXN-7575)
   enzyme: bisnoryangonin synthase [Arabidopsis thaliana], encoded by PKSB (AT4G34850), PKSA (AT1G02050); evidence: PMID 20442277. Note: LAP5 (AT4G34850) and LAP6 (AT1G02050) belong to the type III polyketide synthase (PKS) superfamily. In vitro assay of the LAP5 and LAP6 recombinant proteins detected multiple enzyme activities, which however does not include naringenin chalcone synthase activity. The recombinant protein was shown to condense one molecule of 4-coumaroyl-CoA with 2 molecule of malonyl-CoA to form trans- and cis-bisnoryangonin. However bisnoryangonin has been reported as an enzymatic 'derailment' product (i.e., an incomplete biosynthetic product that detaches from the enzyme prior to completion of all the enzymatic steps). In addition, no presence of bisnoryangonin or its glycosides was detected in the Arabidopsis plants, indicating that bisnoryangonin is unlikely the in vivo physiological product of LAP5 and LAP6. The recombinant protein was also shown to catalyze condensation reactions using medium- and long-chain fatty acyl-CoA and malonyl-CoA as starter molecules, resulting in the formation of triketide (major products) and tetraketide (minor products) alpha-pyrone lipids. Again, pyrone lipids were not detected in Arabidopsis developing anthers, where LAP5 and LAP6 are supposed to express and function. As such, the physiological substrates and the biological functions of LAP5 and LAP6 remain unclear.
   enzyme: styrylpyrone synthase [Equisetum arvense], gene not recorded. Note: The enzyme catalyzing the formation of bis-noryangonin from malonyl-CoA and 4-coumaroyl-CoA was partially purified from gametophytes of Equisetum arvense. The soluble styrylpyrone synthase (SPS) expressed the highest specificity towards 4-coumaroyl-CoA, but also accepted trans-caffeoyl-CoA, which leads to the formation of hispidin, another representative of styrylpyrones found in Equisetum arvense. The molecular weight of SPS was found to be between 56 and 77 kDa after size-exclusion chromatography. The enzymatic activity of styrylpyrone synthase results in the constitutive accumulation of bis-noryangonin and hispidin in rhizomes of Equisetum arvense sporophytes and gametophytes where those compounds seem to substitute for the absent flavonoids. The styrylpyrones are thought to be involved in the defense mechanism of the plant against wounding or microbial attack.
   enzyme: chalcone synthase [Humulus lupulus], encoded by CHS; evidence: PMID 15170123. Note: The Humulus lupulus gene CHS_H1 was isolated from the cone of hop plants. The gene was heterologously expressed in E. coli. In the presence of p-coumaryl-CoA, the enzyme produced 4-coumaroyltriacetate lactone, bis-noryangonin and (2S)-naringenin (which is reported to be produced both spontaneously or via enzymatic conversion [PMID 15170123]). When isovaleryl-CoA is used as start substrate instead of p-coumaryl-CoA, CHS_H1 was shown to produce not only phlorisovalerophenone but also 6-isobutyl-4-hydroxy-2-pyrone, and 6-(4-methyl-2-oxopentyl)-4-hydroxy-2-pyrone. It is important to note however that, although substantial amounts of 6-isobutyl-4-hydroxy-2-pyrone have been detected in the in vitro experiments, this existence of this compound in the hop cone or beer has not been reported, thereby raising the question as to whether it might be an experimental artifact.
   enzyme: chalcone synthase [Humulus lupulus], encoded by CHS2; evidence: PMID 15170123. Note: The Humulus lupulus gene CHS2 was isolated from leaves of hop plants. The gene was heterologously expressed in E. coli. In the presence of isovaleryl-CoA, the enzyme produced 6-isobutyl-4-hydroxy-2-pyrone. When p-coumaryl-CoA is used as start substrate instead of isovaleryl-CoA, CHS2 was shown to produce 6-isobutyl-4-hydroxy-2-pyrone. In both cases, no other products were detected.
3. 3 H+ + (E)-4-coumaroyl-CoA + 3 malonyl-CoA => trans-resveratrol + 4 coenzyme A + 4 CO2 (EC 2.3.1.95; RXN-87)
   enzyme: stilbene synthase [Rheum tataricum], encoded by G-230
   enzyme: trihydroxystilbene synthase [Vitis vinifera], gene not recorded (protein stilbene synthase I)
   enzyme: resveratrol synthase [Arachis hypogaea], gene not recorded; inhibited by p-chloromercuribenzoate
4. 4-coumaroyltriacetate => 4-coumaroyltriacetate lactone + H2O (RXN-7578; spontaneous)
   follows step 1

Genes (6): CTAS, PKSB, PKSA, CHS, CHS2, G-230
